Coagulation factor VII (F7, UniProt P08709)

Organism: Homo sapiens
EC: 3.4.21.21

Function
Initiates the extrinsic pathway of blood coagulation. Serine protease that circulates in the blood in a zymogen form. Factor VII is converted to factor VIIa by factor Xa, factor XIIa, factor IXa, or thrombin by minor proteolysis. In the presence of tissue factor and calcium ions, factor VIIa then converts factor X to factor Xa by limited proteolysis. Factor VIIa will also convert factor IX to factor IXa in the presence of tissue factor and calcium